One subsystem of Larocque2014 - Metabolic reconstruction of Clostridium difficile pathogenic strain 630 (iMLTC806cdf) (BioModels MODEL1409240004), a genome-scale metabolic model of Clostridioides difficile 630: 6 reactions.

- CO2 [extracellular] <-> CO2 [cytosol]. carbon dioxide diffusion, no gene assigned.
- H2O [extracellular] <-> H2O [cytosol]. water diffusion, no gene assigned.
- ethanol [extracellular] <-> ethanol [cytosol]. ethanol transport, no gene assigned.
- bicarbonate [extracellular] <-> bicarbonate [cytosol]. hco3 transport, no gene assigned.
- acetone [cytosol] -> acetone [extracellular]. acetone export, no gene assigned.
- H2 [extracellular] <-> H2 [cytosol]. hydrogen diffusion, no gene assigned.

Subsystem: diffusion